Degradation of GABA

Organism: Homo sapiens
Source: Reactome R-HSA-916853; GO: GABA catabolic process (GO:0009450)

GABA is metabolized in the mitochondrial matrix to succinate by the serial action of two enzymes, 4-aminobutyrate aminotransferase and suucinate semialdehyde dehydrogenase. Failure of the second reaction is associated with a rare human genetic disorder (Malaspina et al. 2016; Pearl et al. 2009).
PMID: 27311541, 19172412

Part of: GABA synthesis, release, reuptake and degradation

Steps in order:

Reaction 1: GABA translocates from cytosol to mitochondrial matrix
Inputs: GABA [cytosol]
Outputs: GABA [mitochondrial matrix]
GABA (gamma-aminobutyrate) is transported across the inner mitochondrial membrane into the mitochondrial matrix. Studies of isolated mitochondria from rat and mouse brains together showed that GABA uptake into isolated mitochondria is energy- and Na+-dependent (Berkich et al. 2007; Kuriyama et al. 1969; Passarella et al. 1984), and Michaeli et al. (2011) have characterized an Arabidopsis protein that mediates mitochondrial GABA uptake, but no mammalian mitochondrial GABA transporter has been identified.
Where:
  GABA = gamma-aminobutyric acid zwitterion
PMID: 17847082, 5359889, 21501262, 6743319
Follows, from another pathway: GAT1-3 mediate Na+/Cl- dependent GABA transport (in Reuptake of GABA)
Leads to: step 2

Reaction 2: Conversion of GABA to Succinate Semialdehyde
Inputs: GABA + 2OG
Outputs: SUCCSA + L-Glu
Compartment: mitochondrial matrix
Catalysed by: PXLP-K357-ABAT dimer:2Fe-2S, 4-aminobutyrate:2-oxoglutarate transaminase activity (EC 2.6.1.19)
GABA and 2-oxoglutarate (2OG) are converted to succinate semialdehyde (SUCCSA) and L-glutamate (L-Glu) by 4 aminobutyrate aminotransferase (ABAT). The reaction takes place in the mitochondrial matrix. The active form of the enzyme is a dimer, with each subunit associated with a molecule of pyridoxal phosphate (PXLP) (De Biase et al. 1995).
Where:
  2OG = 2-oxoglutarate(2-)
  SUCCSA = 4-oxobutanoate
  L-Glu = L-glutamate(1-)
  PXLP-K357-ABAT dimer:2Fe-2S = complex of 2Fe-2S cluster, 2 PXLP-K357-ABAT
  2Fe-2S cluster = di-mu-sulfido-diiron(0)
  PXLP-K357-ABAT: with N6-pyridoxal phosphate-L-lysine at 357
PMID: 7851425
Leads to: step 3
Leads on, in another pathway, to: (R)-2-hydroxyglutarate + succinate semialdehyde <=> 2-oxoglutarate + 4-hydroxybutyrate (in Interconversion of 2-oxoglutarate and 2-hydroxyglutarate)

Reaction 3: ALDH5A1 dehydrogenates SUCCSA to SUCCA
Inputs: SUCCSA + NAD + H2O
Outputs: NADH + SUCCA + 2 H+
Compartment: mitochondrial matrix
Catalysed by: ALDH5A1 tetramer, succinate-semialdehyde dehydrogenase (NAD+) activity (EC 1.2.1.24)
Mitochondrial succinate semialdehyde dehydrogenase (ALDH5A1) tetramer catalyzes the reaction of succinate semialdehyde (SUCCSA), H2O, and NAD+ to form succinate (SUCCA) and NADH + 2 H+ (Kim et al. 2009). Mutations that inactivate this gene cause 4-hydroxybutyric aciduria (succinic semialdehyde dehydrogenase deficiency) (Chambliss et al. 1998).
Where:
  SUCCA = succinate(2-)
  ALDH5A1 tetramer = complex of 4 ALDH5A1
PMID: 9683595, 19300440
Leads on, in another pathway, to: Succinate + Q10 => Fumarate + Q10H2 (in Respiratory electron transport); Succinate + Q10 => Fumarate + Q10H2 (in Citric acid cycle (TCA cycle))

Genes (2): ABAT, ALDH5A1